A glycan

Properties:
  Mass: 1184.1 (Cer)
  Composition: (Gal)2 (GalNAc)2 (Glc)1 (Neu5Ac)1 (Cer)1

Pathways:
  Glycosphingolipid biosynthesis - ganglio series (map00604)

Classification:
  Lipids > SP  Sphingolipids > SP06 Acidic glycosphingolipids > SP0601 Gangliosides
  Glycan epitopes [br08111.html]

Name of this glycan: N-Acetylgalactosaminyl GM1b
KEGG glycan G00167
Also called: GalNAc-GM1b; (Gal)2 (GalNAc)2 (Glc)1 (Neu5Ac)1 (Cer)1

Cross-references:
  CCSD:  1171 1172 14861 15601 17004 17014 21370 21515 21982 25259
  32068 36490 36573 44839 45479 46841 47173 50162
  GlycomeDB: 2350
  JCGGDB: JCGG-STR014538
  LipidBank: GSG1088
